UDP-α-D-galactose biosynthesis

Organisms with evidence: Streptococcus thermophilus, Homo sapiens, Escherichia coli str. K-12 substr. MG1655, Aspergillus fumigatus Af293, Mycobacterium tuberculosis H37Rv, Bacillus subtilis subsp. subtilis str. 168, Arabidopsis thaliana, Aspergillus nidulans
Source: MetaCyc

Identifier: PWY-7344
Synonyms: UDP-α-D-galactose biosynthesis; UDP-D-galactose biosynthesis
Pathway class: UDP-sugar Biosynthesis
Part of: colanic acid building blocks biosynthesis; superpathway of UDP-glucose-derived O-antigen building blocks biosynthesis; UDP-alpha-D-galactofuranose biosynthesis
Linked pathways: UDP-α-D-glucose -> UDP-alpha-D-glucose biosynthesis
Expected taxonomic range: Eukaryota; Bacteria; Archaea

Reactions in order:
1. UDP-α-D-glucose <=> UDP-α-D-galactose (EC 5.1.3.2; UDPGLUCEPIM-RXN)
   enzyme: UDP-glucose-4-epimerase [Streptococcus thermophilus], encoded by galE (P21977)
   enzyme: UDP-galactose 4-epimerase [Homo sapiens], encoded by GALE (Q14376); cofactors: NAD+
   enzyme: UDP-glucose 4-epimerase [Escherichia coli], encoded by galE (b0759); cofactors: NAD+; inhibited by UMP (competitive), UDP-α-D-fucopyranose (competitive), 8-anilinonaphthalenesulfonate (competitive), p-(bromoacetamido)phenyl uridyl pyrophosphate (irreversible), P1-uridyl-P2-phenyl diphosphate (competitive), uridine-5'-diphosphate chloroacetol, uridine-5'-diphosphate bromoacetol, P1-uridyl-P2-methyl diphosphate; located in cytosol
   enzyme: UDP-glucose 4-epimerase [Aspergillus fumigatus], encoded by uge5 (Q4WV46)
   enzyme: UDP-galactose 4-epimerase [Mycobacterium tuberculosis], encoded by galE1 (Rv3634c); cofactors: NAD+; located in cytosol, inner membrane (sensu Actinobacteria)
   enzyme: UDP-galactose 4-epimerase [Bacillus subtilis], encoded by galE (BSU38860)
   enzyme: UDP-D-glucose/UDP-D-galactose 4-epimerase [Arabidopsis thaliana], encoded by UGE1 (At1g12780); cofactors: NAD+; inhibited by NADPH, UDP, UDP-α-D-glucuronate, UDP-L-arabinose, NADH, UDP-N-acetyl-α-D-glucosamine, UDP-α-D-xylose
   enzyme: UDP-galactose 4-epimerase, gene not recorded; cofactors: NAD+; inhibited by NADH (competitive)
   enzyme: UDP-glucose 4-epimerase [Emericella nidulans], encoded by ugeA (C8VAU8); located in cytoplasm

Genes (6): galE, GALE, uge5, galE1, UGE1, ugeA
